Estrogen Enhances the Expression of the Polyunsaturated Fatty Acid Elongase Elovl2 via ERA in Breast Cancer Cells
Estrogen Enhances the Expression of the Polyunsaturated Fatty Acid Elongase Elovl2 via ERα in Breast Cancer Cells. Amanda González-Bengtsson, et al. PLoS One. 2016;11(10):e0164241. PMC5082882, F1

The map shows the elongation and desaturation steps of omega 3 (n-3) and omega 6 (n-6) fatty acids connected to the major actions of ELOVL5, ELOVL2, FADS1 and FADS2.

Candidate Homo sapiens genes, from OCR of the figure and alias matching: FADS2, ELOVL5, FADS1, ELOVL2
Candidate Mus musculus genes, from OCR of the figure and alias matching: Fads2, Elovl5, Fads1, Elovl2
